PCBD2 (pterin-4 alpha-carbinolamine dehydratase/dimerization cofactor of hepatocyte nuclear factor 1 alpha (TCF1) 2)
Signalling relations curated in SPIKE. Organism: Homo sapiens.

- Interacts with: DYRK1B (Y2H) [PMID 11980910, 17145710]; HNF1A (Y2H) [PMID 17145710, 17353931]